FOXA1 (Homo sapiens): relations recorded in Comparative Toxicogenomics Database
Gene-to-gene relations here were derived automatically, often by joining two papers through a shared chemical. They need not mean that one gene acts on the other.

FOXA1 changes the state of AHR [PMID 22596188]; CCNG2 [PMID 22596188]; NCOA3 [PMID 22596188].
FOXA1 controls expression of BMP2 [PMID 17513867]; CCNG2 [PMID 22596188]; CDH1 [PMID 26363213]; FN1 [PMID 26363213]; GSN [PMID 17513867, 21151129]; VIM [PMID 26363213].
FOXA1 has its expression controlled by GATA3 [PMID 37269932]; NR1I2 [PMID 21127053]; TGFB1 [PMID 30165855]; TNF [PMID 30547786].
FOXA1 has its state changed by AKR1C3 [PMID 19010312, 22258452]; AQP7 [PMID 11972053, 32406909]; AQP9 [PMID 11972053, 19341753, 32406909]; AS3MT [PMID 28537708, 32406909]; CGB3 [PMID 8263139, 22258452]; CGB5 [PMID 8263139, 22258452]; CGB8 [PMID 8263139, 22258452]; CTSL [PMID 23968587, 32406909]; FSHB [PMID 8263139, 22258452]; GSTO1 [PMID 16930657, 32406909]; LHB [PMID 8263139, 22258452]; PNP [PMID 12928150, 19248796, 32406909]; PRL [PMID 2943108, 22258452]; SLCO1B1 [PMID 16479312, 32406909].
FOXA1 is affected by 17beta-estradiol [PMID 16087863, 19484750, 30165855, 31646340, 37657410]; 17beta-hydroxy-5alpha-androstan-3-one [PMID 22258452]; 2,3,7,8-tetrachlorodibenzodioxine [PMID 20959002, 21215274, 21632981, 21724226, 22596188, 26238291]; 5-aza-2'-deoxycytidine [PMID 17891453]; 9-cis-retinoic acid [PMID 12441652, 17034753]; Arsenic [PMID 32525701]; Arsenic Trioxide [PMID 25913414, 26046465]; CHIR 99021 [PMID 31711903]; Delta(9)-tetrahydrocannabinol [PMID 29691375]; FR900359 [PMID 37730182]; L-methionine [PMID 25712622]; LY294002 [PMID 25712622, 26363213]; N-methyl-N-nitrosourea [PMID 27221058]; Resveratrol [PMID 25311616]; S-(1,2-dichlorovinyl)-L-cysteine [PMID 35811015]; Zinc deficiency [PMID 18593933]; aflatoxin B1 [PMID 22100608, 30157460]; all-trans-4-oxoretinoic acid [PMID 17034753]; all-trans-4-oxoretinol [PMID 17034753]; all-trans-retinoic acid [PMID 16604517, 17034753, 21934132, 31600526, 31711903]; all-trans-retinol [PMID 17034753]; amiodarone [PMID 27089845]; arsenite(3-) [PMID 31646340, 32406909]; azathioprine [PMID 22623647]; benzo[a]pyrene [PMID 19770486, 21715664, 22228805, 26238291, 27221058, 32717239].
FOXA1 is affected by beta-carotene [PMID 17034753]; bisphenol A [PMID 25181051, 26363213, 29643838, 37657410]; bortezomib [PMID 20471514, 25913414]; butan-1-ol [PMID 29432896]; butanal [PMID 26079696]; cadmium atom [PMID 31646340, 35301059]; caffeine [PMID 35688186]; capsaicin [PMID 18533110]; carbamazepine [PMID 22634333, 24752500, 25979313]; choline [PMID 17616785, 25712622]; copper(II) sulfate [PMID 19549813]; coumarin [PMID 35688186]; curcumin [PMID 22258452]; cyclosporin A [PMID 20106945, 27989131]; diclofenac [PMID 24752500]; dicrotophos [PMID 28302478]; enzalutamide [PMID 30940724]; fonofos [PMID 22847954]; fulvestrant [PMID 31646340, 37657410]; hexadecanoic acid [PMID 30547786]; hydrogen peroxide [PMID 20044591]; leflunomide [PMID 28988120]; lipopolysaccharide [PMID 35811015]; menadione [PMID 20044591]; oleic acid [PMID 30547786].
FOXA1 is affected by paracetamol [PMID 26690555]; parathion [PMID 22847954]; perfluorononanoic acid [PMID 32588087]; perfluorooctanoic acid [PMID 25868421]; pinostrobin [PMID 37777166]; quercetin [PMID 21632981, 25712622]; reactive oxygen species [PMID 25800948]; rifampicin [PMID 21127053]; silicon dioxide [PMID 25895662]; sodium arsenite [PMID 37269932]; tamoxifen [PMID 27089845]; temozolomide [PMID 31758290]; terbufos [PMID 22847954]; trichostatin A [PMID 17891453]; troglitazone [PMID 32822399]; tunicamycin [PMID 29453283]; valproic acid [PMID 27089845, 29154799].
FOXA1 is in a complex with AHR; CCNG2; G3BP1; KLK3; NCOA3; NR3C1; TMPRSS2.